MNXR113904: linoleate:oxygen (10S)-oxidoreductase

Reaction: (9Z,12Z)-octadecadienoate + O2 = (8E,10S,12Z)-10-hydroperoxyoctadeca-8,12-dienoate
Mass and charge balanced.
EC numbers: 1.13.11.77 (oleate 10S-lipoxygenase)

The same reaction in each source database:
- KEGG R10577 (linoleate:oxygen (10S)-oxidoreductase): Linoleate + Oxygen <=> (8E,10S,12Z)-10-Hydroperoxyoctadeca-8,12-dienoate
- MetaCyc RXN-14925: linoleate + dioxygen => (10S)-HPODE
- Rhea 37919: (9Z,12Z)-octadecadienoate + O2 = (8E,10S,12Z)-10-hydroperoxyoctadeca-8,12-dienoate
- ModelSEED rxn40335 (linoleate:oxygen (10S)-oxidoreductase): O2 + Linoleate = (8E,10S,12Z)-10-Hydroperoxyoctadeca-8,12-dienoate
